OptFlux repository model iAC560: *Valine, leucine, and isoleucine biosynthesis
Organism: Leishmania major strain Friedlin
3 reactions and 4 genes.

- ATP + L Isoleucine + tRNA Ile HOX -> AMP + L Isoleucyl tRNA Ile + Diphosphate in the cytosol. Isoleucyl-tRNA synthetase (EC 6.1.1.5), encoded by LmjF36.5620 or LmjF18.1220.
- ATP + L Leucine + tRNA Leu HOX -> AMP + L Leucyl tRNA Leu + Diphosphate in the cytosol. Leucyl-tRNA synthetase (EC 6.1.1.4), encoded by LmjF13.1100.
- ATP + tRNA Val HOX + L Valine -> AMP + Diphosphate + L Valyl tRNA Val in the cytosol. Valyl-tRNA synthetase (EC 6.1.1.9), encoded by LmjF30.3130.

Genes: LmjF36.5620, LmjF18.1220, LmjF13.1100, LmjF30.3130